# SEC14L2
Type: protein
Organism: Homo sapiens
Identifier: O76054
Protein name: SEC14-like protein 2

Curated causal relations that act on it:
- PKA (protein family: PRKACA, PRKACG, PRKACB) up-regulates the activity of SEC14L2 by phosphorylation at Ser289 (VQISRGSsHQVEYEI).
  Evidence (PMID 15680919; in vitro): These results suggest that phosphorylation of SPF by PKA is a dynamic process and that, in the absence of PKA activity, SPF is rapidly inactivated.Thus, phosphorylation of SPF at Ser-289 appears necessary for maximal stimulation of squalene monooxygenase activity in vitro and absolutely required for the stimulation of cholesterol synthesis in cell culture.
  Evidence (PMID 15680919; in vitro; done): Thus, phosphorylation of SPF at Ser-289 appears necessary for maximal stimulation of squalene monooxygenase activity in vitro and absolutely required for the stimulation of cholesterol synthesis in cell culture. the 2.3-fold activation of SPF by PKA was reduced by 60% in the S289A mutant, indicating that phosphorylation of this site contributes to the activation of SPF.
- PRKACA (cAMP-dependent protein kinase catalytic subunit alpha) up-regulates the activity of SEC14L2 by phosphorylation at Ser289 (VQISRGSsHQVEYEI).
  Evidence (PMID 15680919; in vitro): These results suggest that phosphorylation of SPF by PKA is a dynamic process and that, in the absence of PKA activity, SPF is rapidly inactivated.Thus, phosphorylation of SPF at Ser-289 appears necessary for maximal stimulation of squalene monooxygenase activity in vitro and absolutely required for the stimulation of cholesterol synthesis in cell culture.